Pathway figure: Identification of lysophosphatidic acid in serum as a factor that promotes epithelial apical junctional complex organization
Paper: Identification of lysophosphatidic acid in serum as a factor that promotes epithelial apical junctional complex organization. Shotaro Sakakibara, et al. J Biol Chem. 2022 Oct;298(10):102426. PMC9520027, F11
Text mining of the figure suggests these Homo sapiens genes: LPA, LPAR1, LPAR5, CDH1, CTNNB1, RHO, NECTIN2

Caption: Schematic diagram of the regulatory mechanism for the serum LPA-promoted AJC organization. Major AJC components are shown. Major AJ CAMs, E-cadherin and nectin-2, bind the β-catenin−αE-catenin complex and afadin, respectively. Major TJ CAM claudin-3 binds ZO-1. The present study revealed that serum LPA has an AJC organization–promoting activity, and that serum LPA has a TJ formation–promoting activity in a manner independent of the AJ components. These serum LPA activities are mediated through LPAR1/5 via the DAG–nPKC and Rho–ROCK pathway activation. AJ, adherens junction; AJC, apical junctional complex; CAM, cell adhesion molecule; DAG, diacylglycerol; LPA, lysophosphatidic acid; LPAR, lysophosphatidic acid receptor; nPKC, novel PKC; TJ, tight junction.
